MNXR113300: ent-copalyl-diphosphate diphosphate-lyase (cyclizing, ent-isokaurene-forming)

Reaction: diphosphate (MNXM11) + ent-isokaurene (MNXM2822) = ent-copalyl diphosphate (MNXM720)
Mass and charge balanced.
Compounds:
- diphosphate (MNXM11; chebi:33019), HO7P2, charge -3, SMILES [H]OP(=O)([O-])OP(=O)([O-])[O-]
- ent-isokaurene (MNXM2822; chebi:50783), C20H32, charge 0, SMILES CC1=C[C@@]23CC[C@@H]4C(C)(C)CCC[C@@]4(C)[C@@H]2CC[C@@H]1C3
- ent-copalyl diphosphate (MNXM720; chebi:58553), C20H33O7P2, charge -3, SMILES C=C1CC[C@@H]2C(C)(C)CCC[C@@]2(C)[C@@H]1CC/C(C)=C/COP(=O)([O-])OP(=O)([O-])[O-]
EC numbers: 4.2.3.103 (ent-isokaurene synthase)

The same reaction in each source database:
- KEGG R09903 (ent-copalyl-diphosphate diphosphate-lyase (cyclizing, ent-isokaurene-forming)): ent-Copalyl diphosphate <=> ent-Isokaurene + Diphosphate
- MetaCyc RXN-12593: (-)-ent-copalyl diphosphate => diphosphate + ent-isokaurene
- Rhea 25759: ent-copalyl diphosphate = ent-isokaurene + diphosphate
- ModelSEED rxn16741 (ent-copalyl-diphosphate diphosphate-lyase (cyclizing, ent-isokaurene-forming); R09903; ent-isokaurene synthase): Copalyl diphosphate = PPi + H+ + ent-Isokaurene
